ModelSEED biochemistry: EC 1.3.5

100 reactions.

Succinate:ubiquinone oxidoreductase (rxn06109): Succinate + Q <=> Fumarate + QH2. EC 1.3.5.1; KEGG R02164
fumarate reductase complex (i.e. FRD, involved in anaerobic respiration, repressed in aerobic respiration) (rxn09272): Succinate + Ubiquinone-8 => Fumarate + Ubiquinol-8. EC 1.3.5.1, 1.3.99.1; MetaCyc SUCCINATE-DEHYDROGENASE-UBIQUINONE-RXN; BiGG SUCD7, SUCDi; Rhea 29187, 29188, 29189, 29190; also called Succinate dehydrogenase (ubiquinone); Succinic dehydrogenase; complex II; menaquinol: fumarate oxidoreductase
Succinic dehydrogenase (rxn09417): Succinate + Ubiquinone-6 => Fumarate + Ubiquinol-6. EC 1.3.5.1; MetaCyc SUCCINATE-DEHYDROGENASE-UBIQUINONE6-RXN; BiGG SUCD2_u6m; also called Fumarate dehydrogenase; Fumaric hydrogenase; Succinate dehydrogenase (ubiquinone); fumarate reduction
fumarate reductase complex (i.e. FRD, involved in anaerobic respiration, repressed in aerobic respiration) (rxn27229): Succinate + Ubiquinones <=> Fumarate + Ubiquinols. EC 1.3.5.1; MetaCyc SUCCINATE-DEHYDROGENASE-UBIQUINONE-RXN; also called Succinic dehydrogenase; complex II; menaquinol: fumarate oxidoreductase; succinate dehydrogenase (ubiquinone)
fumarate reductase complex (i.e. FRD, involved in anaerobic respiration, repressed in aerobic respiration) (rxn27236): Succinate + Ubiquinones <=> Fumarate + Ubiquinols. EC 1.3.5.1; MetaCyc SUCCINATE-DEHYDROGENASE-UBIQUINONE-RXN; also called Succinic dehydrogenase; complex II; menaquinol: fumarate oxidoreductase; succinate dehydrogenase (ubiquinone); obsolete duplicate of rxn27229, rxn27243, rxn28994, rxn38713, rxn38715
fumarate reductase complex (i.e. FRD, involved in anaerobic respiration, repressed in aerobic respiration) (rxn27238): Succinate + Ubiquinone-8 => Fumarate + Ubiquinol-8. EC 1.3.5.1, 1.3.99.1; MetaCyc SUCCINATE-DEHYDROGENASE-UBIQUINONE-RXN; BiGG SUCD7, SUCDi; Rhea 29187, 29188, 29189, 29190; also called Succinate dehydrogenase (ubiquinone); Succinic dehydrogenase; complex II; menaquinol: fumarate oxidoreductase; obsolete duplicate of rxn09272, rxn37566, rxn38714, rxn38716, rxn38993
fumarate reductase complex (i.e. FRD, involved in anaerobic respiration, repressed in aerobic respiration) (rxn27243): Succinate + Ubiquinones <=> Fumarate + Ubiquinols. EC 1.3.5.1; MetaCyc SUCCINATE-DEHYDROGENASE-UBIQUINONE-RXN; also called Succinic dehydrogenase; complex II; menaquinol: fumarate oxidoreductase; succinate dehydrogenase (ubiquinone); obsolete duplicate of rxn27229, rxn27236, rxn28994, rxn38713, rxn38715
fumarate reductase complex (i.e. FRD, involved in anaerobic respiration, repressed in aerobic respiration) (rxn28994): Succinate + Ubiquinones <=> Fumarate + Ubiquinols. EC 1.3.5.1; MetaCyc SUCCINATE-DEHYDROGENASE-UBIQUINONE-RXN; also called Succinic dehydrogenase; complex II; menaquinol: fumarate oxidoreductase; succinate dehydrogenase (ubiquinone); obsolete duplicate of rxn27229, rxn27236, rxn27243, rxn38713, rxn38715
Complex_II (rxn30643): Succinate + Q <=> Fumarate + QH2. EC 1.3.5.1; KEGG R02164; also called Succinate:ubiquinone oxidoreductase; obsolete duplicate of rxn06109
Succinate dehydrogenase (ubiquinone) (rxn33444): Succinate <=> 2 H+ + Fumarate. EC 1.3.5.1; dG'0 3.1 +/- 0.6 kcal/mol (eQuilibrator); not balanced as written (CI:2)
fumarate reductase complex (i.e. FRD, involved in anaerobic respiration, repressed in aerobic respiration) (rxn37562): Succinate + Ubiquinone-9 => Fumarate + ubiquinol(9). EC 1.3.5.1; MetaCyc SUCCINATE-DEHYDROGENASE-UBIQUINONE-RXN; also called Succinic dehydrogenase; complex II; menaquinol: fumarate oxidoreductase; succinate dehydrogenase (ubiquinone)
fumarate reductase complex (i.e. FRD, involved in anaerobic respiration, repressed in aerobic respiration) (rxn37563): Succinate + Ubidecarenone => Fumarate + ubiquinol(10). EC 1.3.5.1; MetaCyc SUCCINATE-DEHYDROGENASE-UBIQUINONE-RXN; also called Succinate dehydrogenase (ubiquinone); Succinic dehydrogenase; complex II; menaquinol: fumarate oxidoreductase
fumarate reductase complex (i.e. FRD, involved in anaerobic respiration, repressed in aerobic respiration) (rxn37564): Succinate + Ubiquinone-9 => Fumarate + ubiquinol(9). EC 1.3.5.1; MetaCyc SUCCINATE-DEHYDROGENASE-UBIQUINONE-RXN; also called Succinic dehydrogenase; complex II; menaquinol: fumarate oxidoreductase; succinate dehydrogenase (ubiquinone); obsolete duplicate of rxn37562, rxn37567, rxn37643
fumarate reductase complex (i.e. FRD, involved in anaerobic respiration, repressed in aerobic respiration) (rxn37565): Succinate + Ubidecarenone => Fumarate + ubiquinol(10). EC 1.3.5.1; MetaCyc SUCCINATE-DEHYDROGENASE-UBIQUINONE-RXN; also called Succinate dehydrogenase (ubiquinone); Succinic dehydrogenase; complex II; menaquinol: fumarate oxidoreductase; obsolete duplicate of rxn37563, rxn37568, rxn38994
fumarate reductase complex (i.e. FRD, involved in anaerobic respiration, repressed in aerobic respiration) (rxn37566): Succinate + Ubiquinone-8 => Fumarate + Ubiquinol-8. EC 1.3.5.1, 1.3.99.1; MetaCyc SUCCINATE-DEHYDROGENASE-UBIQUINONE-RXN; BiGG SUCD7, SUCDi; Rhea 29187, 29188, 29189, 29190; also called Succinate dehydrogenase (ubiquinone); Succinic dehydrogenase; complex II; menaquinol: fumarate oxidoreductase; obsolete duplicate of rxn09272, rxn27238, rxn38714, rxn38716, rxn38993
fumarate reductase complex (i.e. FRD, involved in anaerobic respiration, repressed in aerobic respiration) (rxn37567): Succinate + Ubiquinone-9 => Fumarate + ubiquinol(9). EC 1.3.5.1; MetaCyc SUCCINATE-DEHYDROGENASE-UBIQUINONE-RXN; also called Succinic dehydrogenase; complex II; menaquinol: fumarate oxidoreductase; succinate dehydrogenase (ubiquinone); obsolete duplicate of rxn37562, rxn37564, rxn37643
fumarate reductase complex (i.e. FRD, involved in anaerobic respiration, repressed in aerobic respiration) (rxn37568): Succinate + Ubidecarenone => Fumarate + ubiquinol(10). EC 1.3.5.1; MetaCyc SUCCINATE-DEHYDROGENASE-UBIQUINONE-RXN; also called Succinate dehydrogenase (ubiquinone); Succinic dehydrogenase; complex II; menaquinol: fumarate oxidoreductase; obsolete duplicate of rxn37563, rxn37565, rxn38994
fumarate reductase complex (i.e. FRD, involved in anaerobic respiration, repressed in aerobic respiration) (rxn37641): Succinate + Ubiquinone-8 <=> Fumarate + ubiquinol(8). EC 1.3.5.1; also called Succinic dehydrogenase; complex II; menaquinol: fumarate oxidoreductase; succinate dehydrogenase (ubiquinone)
fumarate reductase complex (i.e. FRD, involved in anaerobic respiration, repressed in aerobic respiration) (rxn37642): Succinate + Ubiquinone-8 <=> Fumarate + ubiquinol(8). EC 1.3.5.1; also called Succinic dehydrogenase; complex II; menaquinol: fumarate oxidoreductase; succinate dehydrogenase (ubiquinone); obsolete duplicate of rxn37641, rxn37644
fumarate reductase complex (i.e. FRD, involved in anaerobic respiration, repressed in aerobic respiration) (rxn37643): Succinate + Ubiquinone-9 => Fumarate + ubiquinol(9). EC 1.3.5.1; MetaCyc SUCCINATE-DEHYDROGENASE-UBIQUINONE-RXN; also called Succinic dehydrogenase; complex II; menaquinol: fumarate oxidoreductase; succinate dehydrogenase (ubiquinone); obsolete duplicate of rxn37562, rxn37564, rxn37567
fumarate reductase complex (i.e. FRD, involved in anaerobic respiration, repressed in aerobic respiration) (rxn37644): Succinate + Ubiquinone-8 <=> Fumarate + ubiquinol(8). EC 1.3.5.1; also called Succinic dehydrogenase; complex II; menaquinol: fumarate oxidoreductase; succinate dehydrogenase (ubiquinone); obsolete duplicate of rxn37641, rxn37642
SUCCINATE-DEHYDROGENASE-UBIQUINONE-RXN.e (rxn38713): Succinate + Ubiquinones <=> Fumarate + Ubiquinols. EC 1.3.5.1; MetaCyc SUCCINATE-DEHYDROGENASE-UBIQUINONE-RXN; also called Succinic dehydrogenase; complex II; fumarate reductase complex (i.e. FRD, involved in anaerobic respiration, repressed in aerobic respiration); menaquinol: fumarate oxidoreductase; obsolete duplicate of rxn27229, rxn27236, rxn27243, rxn28994, rxn38715
SUCCINATE-DEHYDROGENASE-UBIQUINONE-RXN.e.maizeexp.CPD-9956_UBIQUINONE-8 (rxn38714): Succinate + Ubiquinone-8 => Fumarate + Ubiquinol-8. EC 1.3.5.1, 1.3.99.1; MetaCyc SUCCINATE-DEHYDROGENASE-UBIQUINONE-RXN; BiGG SUCD7, SUCDi; Rhea 29187, 29188, 29189, 29190; also called Succinate dehydrogenase (ubiquinone); Succinic dehydrogenase; complex II; fumarate reductase complex (i.e. FRD, involved in anaerobic respiration, repressed in aerobic respiration); obsolete duplicate of rxn09272, rxn27238, rxn37566, rxn38716, rxn38993
SUCCINATE-DEHYDROGENASE-UBIQUINONE-RXN.n (rxn38715): Succinate + Ubiquinones <=> Fumarate + Ubiquinols. EC 1.3.5.1; MetaCyc SUCCINATE-DEHYDROGENASE-UBIQUINONE-RXN; also called Succinic dehydrogenase; complex II; fumarate reductase complex (i.e. FRD, involved in anaerobic respiration, repressed in aerobic respiration); menaquinol: fumarate oxidoreductase; obsolete duplicate of rxn27229, rxn27236, rxn27243, rxn28994, rxn38713
SUCCINATE-DEHYDROGENASE-UBIQUINONE-RXN.n.maizeexp.CPD-9956_UBIQUINONE-8 (rxn38716): Succinate + Ubiquinone-8 => Fumarate + Ubiquinol-8. EC 1.3.5.1, 1.3.99.1; MetaCyc SUCCINATE-DEHYDROGENASE-UBIQUINONE-RXN; BiGG SUCD7, SUCDi; Rhea 29187, 29188, 29189, 29190; also called Succinate dehydrogenase (ubiquinone); Succinic dehydrogenase; complex II; fumarate reductase complex (i.e. FRD, involved in anaerobic respiration, repressed in aerobic respiration); obsolete duplicate of rxn09272, rxn27238, rxn37566, rxn38714, rxn38993
Succinic dehydrogenase (rxn38991): Succinate + coenzyme-Q7 => Fumarate + ubiquinol(7). EC 1.3.5.1; also called Succinate dehydrogenase (ubiquinone)
Succinic dehydrogenase (rxn38992): Succinate + coenzyme-Q7 => Fumarate + ubiquinol(7). EC 1.3.5.1; also called Succinate dehydrogenase (ubiquinone); obsolete duplicate of rxn38991
Succinic dehydrogenase (rxn38993): Succinate + Ubiquinone-8 => Fumarate + Ubiquinol-8. EC 1.3.5.1, 1.3.99.1; MetaCyc SUCCINATE-DEHYDROGENASE-UBIQUINONE-RXN; BiGG SUCD7, SUCDi; Rhea 29187, 29188, 29189, 29190; also called Succinate dehydrogenase (ubiquinone); complex II; fumarate reductase complex (i.e. FRD, involved in anaerobic respiration, repressed in aerobic respiration); menaquinol: fumarate oxidoreductase; obsolete duplicate of rxn09272, rxn27238, rxn37566, rxn38714, rxn38716
Succinic dehydrogenase (rxn38994): Succinate + Ubidecarenone => Fumarate + ubiquinol(10). EC 1.3.5.1; MetaCyc SUCCINATE-DEHYDROGENASE-UBIQUINONE-RXN; also called Succinate dehydrogenase (ubiquinone); complex II; fumarate reductase complex (i.e. FRD, involved in anaerobic respiration, repressed in aerobic respiration); menaquinol: fumarate oxidoreductase; obsolete duplicate of rxn37563, rxn37565, rxn37568
Succinic dehydrogenase (rxn38995): Succinate + Ubiquinone-6 => Fumarate + Ubiquinol-6. EC 1.3.5.1; MetaCyc SUCCINATE-DEHYDROGENASE-UBIQUINONE6-RXN; BiGG SUCD2_u6m; also called Fumarate dehydrogenase; Fumaric hydrogenase; Succinate dehydrogenase (ubiquinone); fumarate reduction; obsolete duplicate of rxn09417
Succinate:ubiquinone oxidoreductase (rxn48571): Succinate + Q <=> Fumarate + Ubiquinol-6. EC 1.3.5.1; KEGG R02164; not balanced as written (MI:C:20/H:32)
(S)-dihydroorotate:quinone oxidoreductase (rxn14299): S-Dihydroorotate + Chinone => Orotate + Quinol. EC 1.3.5.2; KEGG R01868; also called R_S__dihydroorotate_quinone_oxidoreductase
(S)-dihydroorotate:quinone oxidoreductase (rxn19489): S-Dihydroorotate + ETR-Quinones <=> Orotate + ETR-Quinols. EC 1.3.5.2; MetaCyc DIHYDROOROTATE-DEHYDROGENASE-RXN; also called (S)-dihydroorotate:(acceptor) oxidoreductase; (S)-dihydroorotate:acceptor oxidoreductase; DHOD; DHOD (ambiguous)
(S)-dihydroorotate:quinone oxidoreductase (rxn19514): S-Dihydroorotate + ETR-Quinones <=> Orotate + ETR-Quinols. EC 1.3.5.2; MetaCyc DIHYDROOROTATE-DEHYDROGENASE-RXN; also called (S)-dihydroorotate:(acceptor) oxidoreductase; (S)-dihydroorotate:acceptor oxidoreductase; DHOD; DHOD (ambiguous); obsolete duplicate of rxn19489, rxn27797, rxn38080
dihydroorotate dehydrogenase (rxn26412): S-Dihydroorotate + Ubiquinones <=> Orotate + Ubiquinols. EC 1.3.5.2; MetaCyc RXN0-6491
dihydroorotate dehydrogenase (rxn26413): S-Dihydroorotate + Ubiquinones <=> Orotate + Ubiquinols. EC 1.3.5.2; MetaCyc RXN0-6491; obsolete duplicate of rxn26412, rxn38534
RXN0-6554.c (rxn26430): S-Dihydroorotate + Menaquinones <=> Orotate + Menaquinols. EC 1.3.5.2; MetaCyc RXN0-6554
RXN0-6554.p (rxn26431): S-Dihydroorotate + Menaquinones <=> Orotate + Menaquinols. EC 1.3.5.2; MetaCyc RXN0-6554; obsolete duplicate of rxn26430, rxn38536
dihydroorotate dehydrogenase (quinone) (rxn27797): S-Dihydroorotate + ETR-Quinones <=> Orotate + ETR-Quinols. EC 1.3.5.2; MetaCyc DIHYDROOROTATE-DEHYDROGENASE-RXN; also called (S)-dihydroorotate:(acceptor) oxidoreductase; (S)-dihydroorotate:acceptor oxidoreductase; (S)-dihydroorotate:quinone oxidoreductase; DHOD; obsolete duplicate of rxn19489, rxn19514, rxn38080
R__S__dihydroorotate_quinone_oxidoreductase (rxn31423): S-Dihydroorotate + Chinone => Orotate + Quinol. EC 1.3.5.2; KEGG R01868; also called (S)-dihydroorotate:quinone oxidoreductase; R_S__dihydroorotate_quinone_oxidoreductase; obsolete duplicate of rxn14299
(S)-dihydroorotate:quinone oxidoreductase (rxn36696): S-Dihydroorotate + Vitamin K1 <=> Orotate + Phytonadiol. EC 1.3.5.2; MetaCyc DIHYDROOROTATE-DEHYDROGENASE-RXN; also called (S)-dihydroorotate:(acceptor) oxidoreductase; (S)-dihydroorotate:acceptor oxidoreductase; DHOD (ambiguous); DHODH
(S)-dihydroorotate:quinone oxidoreductase (rxn36697): S-Dihydroorotate + 2-Demethylmenaquinone 8 <=> Orotate + 2-Demethylmenaquinol 8. EC 1.3.5.2; MetaCyc DIHYDROOROTATE-DEHYDROGENASE-RXN; also called (S)-dihydroorotate:(acceptor) oxidoreductase; (S)-dihydroorotate:acceptor oxidoreductase; DHOD (ambiguous); DHODH
(S)-dihydroorotate:quinone oxidoreductase (rxn36698): S-Dihydroorotate + Ubiquinone-9 => Orotate + ubiquinol(9). EC 1.3.5.2; MetaCyc DIHYDROOROTATE-DEHYDROGENASE-RXN, RXN0-6491; also called (S)-dihydroorotate:(acceptor) oxidoreductase; (S)-dihydroorotate:acceptor oxidoreductase; DHOD (ambiguous); DHODH
(S)-dihydroorotate:quinone oxidoreductase (rxn36699): S-Dihydroorotate + Ubidecarenone => Orotate + ubiquinol(10). EC 1.3.5.2; MetaCyc DIHYDROOROTATE-DEHYDROGENASE-RXN, RXN0-6491; also called (S)-dihydroorotate:(acceptor) oxidoreductase; (S)-dihydroorotate:acceptor oxidoreductase; DHOD (ambiguous); DHODH
(S)-dihydroorotate:quinone oxidoreductase (rxn36700): S-Dihydroorotate + Vitamin K1 <=> Orotate + Phytonadiol. EC 1.3.5.2; MetaCyc DIHYDROOROTATE-DEHYDROGENASE-RXN; also called (S)-dihydroorotate:(acceptor) oxidoreductase; (S)-dihydroorotate:acceptor oxidoreductase; DHOD (ambiguous); DHODH; obsolete duplicate of rxn36696, rxn37589
(S)-dihydroorotate:quinone oxidoreductase (rxn36701): S-Dihydroorotate + 2-Demethylmenaquinone 8 <=> Orotate + 2-Demethylmenaquinol 8. EC 1.3.5.2; MetaCyc DIHYDROOROTATE-DEHYDROGENASE-RXN; also called (S)-dihydroorotate:(acceptor) oxidoreductase; (S)-dihydroorotate:acceptor oxidoreductase; DHOD (ambiguous); DHODH; obsolete duplicate of rxn36697
(S)-dihydroorotate:quinone oxidoreductase (rxn36703): S-Dihydroorotate + Ubiquinone-9 => Orotate + ubiquinol(9). EC 1.3.5.2; MetaCyc DIHYDROOROTATE-DEHYDROGENASE-RXN, RXN0-6491; also called (S)-dihydroorotate:(acceptor) oxidoreductase; (S)-dihydroorotate:acceptor oxidoreductase; DHOD (ambiguous); DHODH; obsolete duplicate of rxn36698, rxn37590
(S)-dihydroorotate:quinone oxidoreductase (rxn36704): S-Dihydroorotate + Ubidecarenone => Orotate + ubiquinol(10). EC 1.3.5.2; MetaCyc DIHYDROOROTATE-DEHYDROGENASE-RXN, RXN0-6491; also called (S)-dihydroorotate:(acceptor) oxidoreductase; (S)-dihydroorotate:acceptor oxidoreductase; DHOD (ambiguous); DHODH; obsolete duplicate of rxn36699, rxn38871
dihydroorotate dehydrogenase (quinone) (rxn37587): 2 H+ + S-Dihydroorotate + Plastoquinone A <=> Orotate + plastoquinol A. EC 1.3.5.2
dihydroorotate dehydrogenase (quinone) (rxn37588): S-Dihydroorotate + Ubiquinone-8 <=> Orotate + ubiquinol(8). EC 1.3.5.2
dihydroorotate dehydrogenase (quinone) (rxn37589): S-Dihydroorotate + Vitamin K1 <=> Orotate + Phytonadiol. EC 1.3.5.2; MetaCyc DIHYDROOROTATE-DEHYDROGENASE-RXN; also called (S)-dihydroorotate:(acceptor) oxidoreductase; (S)-dihydroorotate:acceptor oxidoreductase; (S)-dihydroorotate:quinone oxidoreductase; DHOD (ambiguous); obsolete duplicate of rxn36696, rxn36700
dihydroorotate dehydrogenase (quinone) (rxn37590): S-Dihydroorotate + Ubiquinone-9 => Orotate + ubiquinol(9). EC 1.3.5.2; MetaCyc DIHYDROOROTATE-DEHYDROGENASE-RXN, RXN0-6491; also called (S)-dihydroorotate:(acceptor) oxidoreductase; (S)-dihydroorotate:acceptor oxidoreductase; (S)-dihydroorotate:quinone oxidoreductase; DHOD (ambiguous); obsolete duplicate of rxn36698, rxn36703
dihydroorotate dehydrogenase (quinone) (rxn37591): 2 H+ + S-Dihydroorotate + Plastoquinone A <=> Orotate + plastoquinol A. EC 1.3.5.2; obsolete duplicate of rxn37587
dihydroorotate dehydrogenase (quinone) (rxn37592): S-Dihydroorotate + Ubiquinone-8 <=> Orotate + ubiquinol(8). EC 1.3.5.2; obsolete duplicate of rxn37588
DHOdehase (rxn38080): S-Dihydroorotate + ETR-Quinones <=> Orotate + ETR-Quinols. EC 1.3.5.2; MetaCyc DIHYDROOROTATE-DEHYDROGENASE-RXN; also called (S)-dihydroorotate:(acceptor) oxidoreductase; (S)-dihydroorotate:acceptor oxidoreductase; (S)-dihydroorotate:quinone oxidoreductase; DHOD; obsolete duplicate of rxn19489, rxn19514, rxn27797
dihydroorotate dehydrogenase (rxn38534): S-Dihydroorotate + Ubiquinones <=> Orotate + Ubiquinols. EC 1.3.5.2; MetaCyc RXN0-6491; obsolete duplicate of rxn26412, rxn26413
RXN0-6554.e (rxn38536): S-Dihydroorotate + Menaquinones <=> Orotate + Menaquinols. EC 1.3.5.2; MetaCyc RXN0-6554; obsolete duplicate of rxn26430, rxn26431
dihydroorotate dehydrogenase (rxn38869): S-Dihydroorotate + beta-Tocopherol <=> 2 H+ + Orotate + 2,3-Dimethyl-5-phytylquinol. EC 1.3.5.2; not balanced as written (CI:2)
dihydroorotate dehydrogenase (rxn38870): S-Dihydroorotate + coenzyme-Q7 => Orotate + ubiquinol(7). EC 1.3.5.2
dihydroorotate dehydrogenase (rxn38871): S-Dihydroorotate + Ubidecarenone => Orotate + ubiquinol(10). EC 1.3.5.2; MetaCyc DIHYDROOROTATE-DEHYDROGENASE-RXN, RXN0-6491; also called (S)-dihydroorotate:(acceptor) oxidoreductase; (S)-dihydroorotate:acceptor oxidoreductase; (S)-dihydroorotate:quinone oxidoreductase; DHOD (ambiguous); obsolete duplicate of rxn36699, rxn36704
dihydroorotate dehydrogenase (rxn38872): S-Dihydroorotate + delta-Tocopherol <=> 2 H+ + Orotate + 2-Methyl-6-phytylquinol. EC 1.3.5.2; not balanced as written (CI:2)
dihydroorotate dehydrogenase (rxn38873): S-Dihydroorotate + gamma-Tocopherol <=> 2 H+ + Orotate + 2,3-Dimethyl-5-phytylquinol. EC 1.3.5.2; not balanced as written (CI:2)
dihydroorotate dehydrogenase (rxn38874): S-Dihydroorotate + Ubiquinone-6 <=> Orotate + QH2. EC 1.3.5.2; not balanced as written (MI:C:-20/H:-32)
dihydroorotate dehydrogenase (rxn39000): S-Dihydroorotate + p-Benzosemiquinone <=> H+ + Orotate + Quinol. EC 1.3.5.2; not balanced as written (CI:1)
protoporphyrinogen IX:menaquinone oxidoreductase (rxn16331): ProtoporphyrinogenIX + 3 mql7 <=> Protoporphyrin + 3 Menaquinol. EC 1.3.5.3; KEGG R09489
protoporphyrinogen IX:menaquinone oxidoreductase (rxn26364): ProtoporphyrinogenIX + 3 Menaquinones <=> Protoporphyrin + 3 Menaquinols. EC 1.3.5.3; MetaCyc RXN0-6259; also called HemG; protoporphyrinogen IX dehydrogenase (menaquinone)
succinate:menaquinone oxidoreductase (rxn16332): Succinate + mql7 <=> Fumarate + Menaquinol. EC 1.3.5.4; KEGG R09490
FRD (rxn20745): Fumarate + Menaquinols <=> Succinate + Menaquinones. EC 1.3.5.4; MetaCyc R601-RXN; also called fumarate reductase (menaquinone); menaquinol-fumarate oxidoreductase; succinate dehydrogenase (menaquinone); succinate:menaquinone oxidoreductase
FRD (rxn20754): Fumarate + Menaquinols <=> Succinate + Menaquinones. EC 1.3.5.4; MetaCyc R601-RXN; also called fumarate reductase (menaquinone); menaquinol-fumarate oxidoreductase; succinate dehydrogenase (menaquinone); succinate:menaquinone oxidoreductase; obsolete duplicate of rxn20745
unnamed reaction (rxn41190): Fumarate + Rhodoquinols <=> Succinate + Rhodoquinones. EC 1.3.5.4; MetaCyc RXN-14963
15-cis-phytoene:plastoquinone oxidoreductase (rxn11619): Phytoene + A <=> Phytofluene + AH2. EC 1.3.5.5; KEGG R04786; not balanced as written (MI:H:-2/N:-1/R:-1)
15-cis-phytoene:acceptor oxidoreductase (rxn11620): Phytofluene + A <=> zeta-Carotene + AH2. EC 1.3.5.5, 1.3.99.28, 1.3.99.29, 1.3.99.30, 1.3.99.31; KEGG R04787; not balanced as written (MI:H:-2/N:-1/R:-1)
15-cis-phytoene:plastoquinone oxidoreductase (rxn16495): 15-cis-Phytoene + 2 Plastoquinone <=> 2 Plastoquinol + 9,15,9'-tricis-zeta-Carotene. EC 1.3.5.5; KEGG R09652
15-cis-phytoene:plastoquinone oxidoreductase (rxn16496): 15-cis-Phytoene + Plastoquinone <=> Plastoquinol + 15,9'-dicis-Phytofluene. EC 1.3.5.5; KEGG R09653
15,9'-dicis-phytofluene:plastoquinone oxidoreductase (rxn16497): Plastoquinone + 15,9'-dicis-Phytofluene <=> Plastoquinol + 9,15,9'-tricis-zeta-Carotene. EC 1.3.5.5; KEGG R09654
phytoene desaturase (ambiguous) (rxn21666): 2 Plastoquinol-9 + 9,15,9'-tricis-zeta-Carotene => 15-cis-Phytoene + 2 Plastoquinone A. EC 1.3.5.5; MetaCyc RXN-11355; Rhea 30175, 30176, 30177, 30178; also called 15-cis-phytoene desaturase; 15-cis-phytoene:plastoquinone oxidoreductase; PDS; plant-type phytoene desaturase
RXNBWI-477.d (rxn28892): 15-cis-Phytoene + Plastoquinone A <=> Plastoquinol-9 + 15,9'-dicis-phytofluene. EC 1.3.5.5
RXNBWI-480.d (rxn28894): Plastoquinone A + 15,9'-dicis-phytofluene <=> Plastoquinol-9 + 9,15,9'-tricis-zeta-Carotene. EC 1.3.5.5
15-cis-phytoene desaturase (rxn37616): 4 H+ + 15-cis-Phytoene + 2 Plastoquinone A <=> 9,15,9'-tricis-zeta-Carotene + 2 plastoquinol A. EC 1.3.5.5
phytoene desaturase (ambiguous) (rxn37621): 2 H+ + 15-cis-Phytoene + Plastoquinone A <=> 15,9'-dicis-Phytofluene + plastoquinol A. EC 1.3.5.5; also called 15-cis-phytoene desaturase; 15-cis-phytoene:plastoquinone oxidoreductase; PDS; plant-type phytoene desaturase
phytoene desaturase (ambiguous) (rxn37622): 2 H+ + Plastoquinone A + 15,9'-dicis-Phytofluene <=> 9,15,9'-tricis-zeta-Carotene + plastoquinol A. EC 1.3.5.5; also called 15-cis-phytoene desaturase; 15-cis-phytoene:plastoquinone oxidoreductase; PDS; plant-type phytoene desaturase
zeta-Carotene, hydrogen-donor:oxygen oxidoreductase (rxn06790): O2 + zeta-Carotene + AH2 <=> 2 H2O + Neurosporene + A. EC 1.3.5.6, 1.3.99.26, 1.3.99.28, 1.3.99.30, 1.3.99.31; KEGG R04798; not balanced as written (MI:H:2/N:1/R:1)
Neurosporene, hydrogen-donor:oxygen oxidoreductase (rxn06792): O2 + Neurosporene + AH2 <=> 2 H2O + Lycopene + A. EC 1.3.5.6, 1.3.99.26, 1.3.99.30, 1.3.99.31; KEGG R04800; not balanced as written (MI:H:2/N:1/R:1)
9,9'-dicis-zeta-carotene:quinone oxidoreductase (rxn15682): 9,9'-Di-cis-zeta-carotene + 2 C15602 <=> 7,9,7',9'-Tetra-cis-lycopene + 2 p-Hydroquinone. EC 1.3.5.6; KEGG R07511; not balanced as written (CPDFORMERROR)
9,9'-dicis-zeta-carotene:quinone oxidoreductase (rxn16499): 9,9'-Di-cis-zeta-carotene + C15602 <=> 7,9,9'-tricis-Neurosporene + p-Hydroquinone. EC 1.3.5.6; KEGG R09656; not balanced as written (CPDFORMERROR)
7,9,9'-tricis-neurosporene:quinone oxidoreductase (rxn16501): C15602 + 7,9,9'-tricis-Neurosporene <=> 7,9,7',9'-Tetra-cis-lycopene + p-Hydroquinone. EC 1.3.5.6; KEGG R09658; not balanced as written (CPDFORMERROR)
RXN-11401.c (rxn21784): O2 + 9'-cis-neurosporene + Donor-H2 <=> 2 H2O + Acceptor + 7',9'-cis-lycopene. EC 1.3.5.6; MetaCyc RXN-11401; not balanced as written (CPDFORMERROR)
zeta-carotene desaturase (rxn22652): 9,9'-Di-cis-zeta-carotene + 2 ETR-Quinones <=> 7,9,7',9'-Tetra-cis-lycopene + 2 ETR-Quinols. EC 1.3.5.6; MetaCyc RXN-12242; also called 9,9'-dicis-zeta-carotene desaturase; 9,9'-dicis-zeta-corotene:quinone oxidoreductase; ZDS
RXN-11356.d (rxn28189): O2 + 9,9'-Di-cis-zeta-carotene + Donor-H2 <=> 2 H2O + 7,9,9'-tricis-Neurosporene + Acceptor. EC 1.3.5.6; not balanced as written (CPDFORMERROR)
RXN-11401.d (rxn28194): O2 + 9'-cis-neurosporene + Donor-H2 <=> 2 H2O + Acceptor + 7',9'-cis-lycopene. EC 1.3.5.6; MetaCyc RXN-11401; not balanced as written (CPDFORMERROR); obsolete duplicate of rxn21784
zeta-carotene desaturase (rxn37128): 2 Phytonadiol + 7,9,7',9'-Tetra-cis-lycopene => 2 Vitamin K1 + 9,9'-Di-cis-zeta-carotene. EC 1.3.5.6; MetaCyc RXN-12242; also called 9,9'-dicis-zeta-carotene desaturase; 9,9'-dicis-zeta-corotene:quinone oxidoreductase; ZDS
zeta-carotene desaturase (rxn37129): 9,9'-Di-cis-zeta-carotene + 2 2-Demethylmenaquinone 8 <=> 7,9,7',9'-Tetra-cis-lycopene + 2 2-Demethylmenaquinol 8. EC 1.3.5.6; MetaCyc RXN-12242; also called 9,9'-dicis-zeta-carotene desaturase; 9,9'-dicis-zeta-corotene:quinone oxidoreductase; ZDS
zeta-carotene desaturase (rxn37130): 9,9'-Di-cis-zeta-carotene + 2 Ubiquinone-8 => 7,9,7',9'-Tetra-cis-lycopene + 2 Ubiquinol-8. EC 1.3.5.6; MetaCyc RXN-12242; also called 9,9'-dicis-zeta-carotene desaturase; 9,9'-dicis-zeta-corotene:quinone oxidoreductase; ZDS
zeta-carotene desaturase (rxn37131): 2 Ubiquinone-9 + 9,9'-Di-cis-zeta-carotene => 7,9,7',9'-Tetra-cis-lycopene + 2 ubiquinol(9). EC 1.3.5.6; MetaCyc RXN-12242; also called 9,9'-dicis-zeta-carotene desaturase; 9,9'-dicis-zeta-corotene:quinone oxidoreductase; ZDS
zeta-carotene desaturase (rxn37132): 2 Ubidecarenone + 9,9'-Di-cis-zeta-carotene => 7,9,7',9'-Tetra-cis-lycopene + 2 ubiquinol(10). EC 1.3.5.6; MetaCyc RXN-12242; also called 9,9'-dicis-zeta-carotene desaturase; 9,9'-dicis-zeta-corotene:quinone oxidoreductase; ZDS
9,9'-dicis-zeta-carotene desaturase (rxn37617): 2 H+ + Plastoquinone A + 9,9'-Di-cis-zeta-carotene <=> 7,9,9'-tricis-Neurosporene + plastoquinol A. EC 1.3.5.6
9,9'-dicis-zeta-carotene desaturase (rxn37618): 9,9'-Di-cis-zeta-carotene + Ubiquinone-8 <=> 7,9,9'-tricis-Neurosporene + ubiquinol(8). EC 1.3.5.6
9,9'-dicis-zeta-carotene desaturase (rxn37619): 2 H+ + Plastoquinone A + 7,9,9'-tricis-Neurosporene <=> 7,9,7',9'-Tetra-cis-lycopene + plastoquinol A. EC 1.3.5.6
9,9'-dicis-zeta-carotene desaturase (rxn37620): Ubiquinone-8 + 7,9,9'-tricis-Neurosporene <=> 7,9,7',9'-Tetra-cis-lycopene + ubiquinol(8). EC 1.3.5.6
unnamed reaction (rxn43629): beta-Zeacarotene + ETR-Quinones <=> gamma-Carotene + ETR-Quinols. EC 1.3.5.6; MetaCyc RXN-19142